MNXR112006: vanillylamine:succinate-semialdehyde aminotransferase

Reaction: succinate semialdehyde (MNXM172) + vanillylamine (MNXM6475) = 4-aminobutanoate (MNXM192) + vanillin (MNXM754)
Mass and charge balanced.
Compounds:
- succinate semialdehyde (MNXM172; chebi:57706), C4H5O3, charge -1, SMILES O=CCCC(=O)[O-]
- vanillylamine (MNXM6475; chebi:149596), C8H12NO2, charge 1, SMILES COC1=C(O)C=CC(C[NH3+])=C1
- 4-aminobutanoate (MNXM192; chebi:59888), C4H9NO2, charge 0, SMILES [NH3+]CCCC(=O)[O-]
- vanillin (MNXM754; chebi:18346), C8H8O3, charge 0, SMILES COC1=CC(C=O)=CC=C1O

The same reaction in each source database:
- ModelSEED rxn39901 (vanillylamine:succinate-semialdehyde aminotransferase): GABA + Vanillin = 4-Oxobutanoate + Vanillylamine
